Pathway: gluconeogenesis
Organism: Yersinia pseudotuberculosis serotype O:3 (strain YPIII)

Class: Carbohydrate biosynthesis

Member: Fructose-1,6-bisphosphatase class 1, gene fbp (YPK_3766), UniProt B1JMK6, EC 3.1.3.11
  beta-D-fructose 1,6-bisphosphate + H2O = beta-D-fructose 6-phosphate + phosphate [RHEA:11064]
  Cofactors: Mg(2+)
  Location: Cytoplasm
  Evidence for the pathway: by sequence model
Member: Phosphoenolpyruvate carboxykinase (ATP), gene pckA (YPK_0174), UniProt B1JI04, EC 4.1.1.49
  oxaloacetate + ATP = phosphoenolpyruvate + ADP + CO2 [RHEA:18617]
  Cofactors: Mn(2+)
  Location: Cytoplasm
  Function: Involved in the gluconeogenesis. Catalyzes the conversion of oxaloacetate (OAA) to phosphoenolpyruvate (PEP) through direct phosphoryl transfer between the nucleoside triphosphate and OAA.
  Evidence for the pathway: by sequence model
Member: Glucose-6-phosphate isomerase, gene pgi (YPK_0373), UniProt B1JJM7, EC 5.3.1.9
  alpha-D-glucose 6-phosphate = beta-D-fructose 6-phosphate [RHEA:11816]
  Location: Cytoplasm
  Evidence for the pathway: by sequence model
Member: Triosephosphate isomerase, gene tpiA (YPK_4118), UniProt B1JQ90, EC 5.3.1.1
  D-glyceraldehyde 3-phosphate = dihydroxyacetone phosphate [RHEA:18585]
  Location: Cytoplasm
  Function: Involved in the gluconeogenesis. Catalyzes stereospecifically the conversion of dihydroxyacetone phosphate (DHAP) to D-glyceraldehyde-3-phosphate (G3P).
  Evidence for the pathway: by sequence model
